POLR2B (polymerase (RNA) II (DNA directed) polypeptide B, 140kDa)
Signalling relations curated in SPIKE. Organism: Homo sapiens.

- Member of: RNAPIIo (complex); RNA Polymerase II holoenzyme complex (unphosphoryl (complex); RNA Polymerase II holoenzyme complex (hypophosphor (complex); RNA polymerase II (complex)
- Upstream: ATM regulates (effect not stated) POLR2B by phosphorylation. Shelly
- Interacts with: BRCA1 (IP) [PMID 15886201]; MED10 (Y2H) [PMID 17145710]; MAGI2 (Y2H) [PMID 17145710]; CTDP1 [PMID 15670829]; DHX9 (IP) [PMID 9662397]; GSK3B (Y2H) [PMID 17145710]; MED19 (Y2H) [PMID 17145710]; MED29 (Y2H) [PMID 17145710]; MED9 (Y2H) [PMID 17145710]; MED26 (Y2H) [PMID 17145710]; WWOX [PMID 16055720]